Caption: The mTOR pathway. See the text for details. “p” indicates protein phosphorylation.
Paper: Effects of Simian Virus 40 Large and Small Tumor Antigens on Mammalian Target of Rapamycin Signaling: Small Tumor Antigen Mediates Hypophosphorylation of eIF4E-Binding Protein 1 Late in Infection. Yongjun Yu, et al. J Virol. 2005 Jun;79(11):6882-6889. PMC1112164, F1
Pathway figure: The mTOR pathway
